References for The Triggering Receptor Expressed on Myeloid Cells 2 (TREM2) Family (TC 8.A.218)
============================================================

Bouchon, A., J. Dietrich, and M. Colonna. (2000). Cutting edge: inflammatory responses can be triggered by TREM-1, a novel receptor expressed on neutrophils and monocytes. J Immunol 164: 4991-4995.
Guo, X., B. Li, C. Wen, F. Zhang, X. Xiang, L. Nie, J. Chen, and L. Mao. (2023). TREM2 promotes cholesterol uptake and foam cell formation in atherosclerosis. Cell Mol Life Sci 80: 137.
Ji, J.X., L. Zhang, L. Li, K.L. Wang, J. Hou, L.H. Liu, B. Li, B.D. Zhang, N. Li, S.N. Chen, and P. Nie. (2023). Molecular cloning and functional analysis of polymeric immunoglobulin receptor, pIgR, gene in mandarin fish Siniperca chuatsi. Fish Shellfish Immunol 137: 108732. [Epub: Ahead of Print]
Kleinberger, G., Y. Yamanishi, M. Suárez-Calvet, E. Czirr, E. Lohmann, E. Cuyvers, H. Struyfs, N. Pettkus, A. Wenninger-Weinzierl, F. Mazaheri, S. Tahirovic, A. Lleó, D. Alcolea, J. Fortea, M. Willem, S. Lammich, J.L. Molinuevo, R. Sánchez-Valle, A. Antonell, A. Ramirez, M.T. Heneka, K. Sleegers, J. van der Zee, J.J. Martin, S. Engelborghs, A. Demirtas-Tatlidede, H. Zetterberg, C. Van Broeckhoven, H. Gurvit, T. Wyss-Coray, J. Hardy, M. Colonna, and C. Haass. (2014). TREM2 mutations implicated in neurodegeneration impair cell surface transport and phagocytosis. Sci Transl Med 6: 243ra86.
Perrier, C., N. Sprenger, and B. Corthésy. (2006). Glycans on secretory component participate in innate protection against mucosal pathogens. J. Biol. Chem. 281: 14280-14287.
Phalipon, A., A. Cardona, J.P. Kraehenbuhl, L. Edelman, P.J. Sansonetti, and B. Corthésy. (2002). Secretory component: a new role in secretory IgA-mediated immune exclusion in vivo. Immunity 17: 107-115.
Sudom, A., S. Talreja, J. Danao, E. Bragg, R. Kegel, X. Min, J. Richardson, Z. Zhang, N. Sharkov, E. Marcora, S. Thibault, J. Bradley, S. Wood, A.C. Lim, H. Chen, S. Wang, I.N. Foltz, S. Sambashivan, and Z. Wang. (2018). Molecular basis for the loss-of-function effects of the Alzheimer''s disease-associated R47H variant of the immune receptor TREM2. J. Biol. Chem. 293: 12634-12646.
Yeh, F.L., Y. Wang, I. Tom, L.C. Gonzalez, and M. Sheng. (2016). TREM2 Binds to Apolipoproteins, Including APOE and CLU/APOJ, and Thereby Facilitates Uptake of Amyloid-Beta by Microglia. Neuron. 91: 328-340.
Zhao, Y., X. Wu, X. Li, L.L. Jiang, X. Gui, Y. Liu, Y. Sun, B. Zhu, J.C. Piña-Crespo, M. Zhang, N. Zhang, X. Chen, G. Bu, Z. An, T.Y. Huang, and H. Xu. (2018). TREM2 Is a Receptor for β-Amyloid that Mediates Microglial Function. Neuron. 97: 1023-1031.e7.